Fluorocholine F-18
KEGG drug D11254

[Properties]
* Formula: C5H13FNO
* Exact mass: 121.1007
* Mol weight: 122.16

[Efficacy]
* Diagnostic aid

[Classification]
* Anatomical Therapeutic Chemical (ATC) classification > V VARIOUS > V09 DIAGNOSTIC RADIOPHARMACEUTICALS > V09I TUMOUR DETECTION > V09IX Other diagnostic radiopharmaceuticals for tumour detection > V09IX07 Fluorocholine (18F)

[Comment]
* ATC code: V09IX07

[Cross-references]
* CAS: 475572-73-7
* PubChem: 384585232
